Network of genes involved in apoptosis generated by interactomic analysis performed through Ingenuity Pathway Analysis (IPA) software (version 7
Isolation and Identification of Inter-Correlated Genes from the Invasive Sun Corals Tubastraea Coccinea and Tubastraea Tagusensis (Scleractinia, Cnidaria). Maria Costantini, et al. Int J Mol Sci. 2025 Aug;26(15). PMC12347335, F2

Network of genes involved in apoptosis generated by interactomic analysis performed through Ingenuity Pathway Analysis (IPA) software (version 7.1). The genes that were analyzed are highlighted with red circles. The arrows (indicating how a molecule can modulate the expression of the others showed the biological relationships between the genes analyzed. The edges indicated the connections concerning direct relationships

Text mining of the figure suggests these Homo sapiens genes: ATP5F1A, ABCD2, NTS, GRID2, ARPP19, QDPR, CMC1, HTT, CPLX2, METTL21A, ACYP2, NREP, ITPKA, MT3, NCALD, ACTB, IMPA1, VIL1, TST, CYP27A1, FICD, C1R, CCDC7, EIF1AY, ZNF706, FAM107B, DDX3Y
